Oxidation of malate to pyruvate in an organism that the file does not name
Subsystem of OptFlux repository model iMA871, a genome-scale metabolic model of an organism that the file does not name. It holds 2 reactions and 2 genes.

- NADP(+)_C21H28N7O17P3 + (S)-Malate_C4H6O5 => NADPH_C21H30N7O17P3 + Pyruvate_C3H4O3 + CO2_CO2 in the mitochondria. Malate dehydrogenase (NADP-specific) (malic enzyme) (EC 1.1.1.40), encoded by g212768.
- (S)-Malate_C4H6O5 + NADP(+)_C21H28N7O17P3 => Pyruvate_C3H4O3 + NADPH_C21H30N7O17P3 + CO2_CO2 in the cytoplasm. Malate dehydrogenase (NADP-specific) (malic enzyme) (EC 1.1.1.40), encoded by g211661.